EC 5.5.1.13: ent-copalyl diphosphate synthase (BRENDA) (part 2 of 2)
Reaction: geranylgeranyl diphosphate = ent-copalyl diphosphate

Crystal structure:
- enzyme complexed with (S)-15-aza-14,15-dihydrogeranylgeranyl thiolodiphosphate, vapor diffusion method, using 100 mM sodium citrate (pH 5.4), 30% (w/v) polyethylene glycol 400, 200 mM KH2PO4; Arabidopsis thaliana [Koeksal 2014]

Cloning:
- expressed in Escherichia coli; Oryza sativa, Triticum aestivum [Hayashi 2008, Toyomasu 2009]
- expressed in Escherichia coli and Pichia pastoris; Lactuca sativa [Sawada 2008]
- expressed in Escherichia coli BL21(DE3) cells; Physcomitrium patens [Anterola 2009]
- expressed in Escherichia coli C41 cells; Picea sitchensis, Picea glauca [Hayashi 2010]
- expressed in Escherichia coli C41 OverExpress cells; Arabidopsis thaliana [Koeksal 2014]
- expressed in Escherichia coli Top10 cells; Bradyrhizobium japonicum [Morrone 2009]
- expression as myc-fusion protein using Spodoptera frugiperda 21 insect cells. Sequence contains a DVDD motif responsible for copalyl diphosphate synthase activity and a DDYFD motif responsible for ent-kaurene synthase activity; Physcomitrium patens [Hayashi 2006]
- expression in Escherichia coli of a recombinant GST fused enzyme; Phaeosphaeria sp., Fusarium fujikuroi, Cucurbita maxima, Pisum sativum [Kawaide 1997, Toyomasu 2000, Saito 1996, Kawaide 2000, Ait-Ali 1997]
- gene TPS, genetic organization on the chromosome, genotyping and phylogenetic analysis, detailed overview; Arabidopsis thaliana, Picea abies, Abies grandis, Sorghum bicolor, Oryza sativa, Physcomitrium patens, Vitis vinifera, Picea glauca, Populus trichocarpa, Picea sitchensis, Selaginella moellendorffii, Picea engelmannii x Picea glauca [Chen 2011]
- OsCPS1ent, expression in Escherichia coli BL21; Oryza sativa [Prisic 2004]
- OsCPS2ent, expression in Escherichia coli BL21; Oryza sativa [Prisic 2004]
- overexpression in Arabidopsis; Fusarium fujikuroi [Otsuka 2004]

Purification:
- cell free extract; Phaeosphaeria sp. [Kawaide 2000]
- HisTrap nickel-affinity column chromatography; Picea sitchensis, Picea glauca [Hayashi 2010]
- Ni-NTA His-Bind resin column chromatography; Arabidopsis thaliana [Koeksal 2014]
- partial, gradient centrifugation; Cucurbita maxima [Aach 1995]
- partial, GST recombinant protein; Pisum sativum [Ait-Ali 1997]
- partial, using ammonium sulfate fractionation; Helianthus annuus, Marah macrocarpa [Shen-Miller 1985]
- partial, using ammonium sulfate fractionation, column chromatography on Sephadex G25; Triticum aestivum, Pisum sativum [Aach 1995, Aach 1997]
- recombinant enzyme, using Sepharose 4B glutathione affinity resin; Fusarium fujikuroi [Toyomasu 2000]
- recombinant enzyme, using Sepharose 4B glutathione affinity resin and SDS PAGE electrophoresis; Phaeosphaeria sp. [Kawaide 1997, Kawaide 2000]
- using ammonium sulfate fractionation, Sephadex A-50 chromatography and PAGE electrophoresis; Marah macrocarpa [Duncan 1981]

Names used:
- copalyl diphosphate synthase/ent-kaurene synthase (bifunctional enzyme); Physcomitrium patens [Anterola 2009]
- copalyl synthase/kaurene synthase; Physcomitrium patens [Chen 2011]
- CPS; Lactuca sativa, Physcomitrium patens, Liochlaena subulata, Arabidopsis thaliana, Picea abies, Abies grandis, Sorghum bicolor, Oryza sativa, Vitis vinifera, Picea glauca, Populus trichocarpa, Picea sitchensis, Selaginella moellendorffii, Picea engelmannii x Picea glauca [Sawada 2008, Kawaide 2011, Chen 2011, Koeksal 2014]
- CPS/KS; Physcomitrium patens, Liochlaena subulata [Kawaide 2011, Chen 2011]
- CPS/KS (bifunctional enzyme); Sphaceloma manihoticola [Boemke 2008]
- CPS1 (isoform); Triticum aestivum [Toyomasu 2009]
- CPS1 (isozyme); Oryza sativa [Hayashi 2008]
- CPS2 (isoform); Triticum aestivum [Toyomasu 2009]
- CPS2/Cyc2 (bifunctional enzyme, acts in the synthesis of oryzalexins A-F and phytocassanes A-E (phytoalexins)); Oryza sativa [Hayashi 2008]
- CPS3 (isoform); Triticum aestivum [Toyomasu 2009]
- ent-copalyl/ent-kaurene synthase; Sphaceloma manihoticola [Boemke 2008]
- ent-copylyl diphosphate synthase/ent-kaurene synthase; Fusarium fujikuroi [Otsuka 2004]
- ent-CPS; Picea sitchensis, Picea glauca [Hayashi 2010]
- GfCPS/KS (the bifunctional enzyme); Fusarium fujikuroi [Otsuka 2004]
- OsCPS1; Oryza sativa [Otomo 2004]
- OsCPS1ent; Oryza sativa [Prisic 2004]
- OsCPS2ent; Oryza sativa [Prisic 2004]
- OsCyc2; Oryza sativa [Otomo 2004]

References:
[Kawaide 1997] Kawaide, H.; Imai, R.; Sassa, T.; Kamiya, Y. ent-Kaurene synthetase from the fungus Phaeosphaeria sp. L487. cDNA isolation, characterization, and bacterial expression of a bifunctional diterpene cyclase in fungal gibberellin biosynthesis (1997), J. Biol. Chem., 272, 21706-21712.
[Toyomasu 2000] Toyomasu, T.; Kawaide, H.; Ishizaki, A.; Shinoda, S.; Otsuka, M.; Mitsuhashi, W.; Sassa, T. Cloning of a full-length cDNA encoding ent-kaurene synthase from Gibberella fujikuroi: functional analysis of a bifunctional diterpene cyclase (2000), Biosci. Biotechnol. Biochem., 64, 660-664.
[Duncan 1981] Duncan, J.D.; West, C.A. Properties of kaurene synthetase from Marah macrocarpus endosperm: evidence for the participation of separate but interacting enzymes (1981), Plant Physiol., 68, 1128-1134.
[Shen-Miller 1985] Shen-Miller, J.; West, C.A. Distribution and ent-kaurene synthetase in Helianthus annuus and Marah macrocarpus (1985), Phytochemistry, 24, 461-464.
[Aach 1995] Aach, H.; Boese, G.; Graebe, J.E. ent-Kaurene biosynthesis in a cell-free system from wheat (Triticum aestivum L.) seedlings and the localization of ent-kaurene synthetase in plastids of three species (1995), Planta, 197, 333-342.
[Saito 1996] Saito, T.; Yamane, H.; Sakurai, A.; Murofushi, N.; Takahashi, N.; Kamiya, Y. Inhibition of ent-kaurene synthase by quaternary ammonium growth retardants (1996), Biosci. Biotechnol. Biochem., 60, 1040-1042.
[Aach 1997] Aach, H.; Bode, H.; Robinson, D.G.; Graebe, J.E. ent-Kaurene synthase is located in proplastids of meristematic shoot tissues (1997), Planta, 202, 211-219.
[Kawaide 2000] Kawaide, H.; Sassa, T.; Kamiya, Y. Functional analysis of the two interacting cyclase domains in ent-kaurene synthase from the fungus Phaeosphaeria sp. L487 and a comparison with cyclases from higher plants (2000), J. Biol. Chem., 275, 2276-2280.
[Ait-Ali 1997] Ait-Ali, T.; Swain, S.M.; Reid, J.B.; Sun, T.; Kamiya, Y. The LS locus of pea encodes the gibberellin biosynthesis enzyme ent-kaurene synthase A (1997), Plant J., 11, 443-454.
[Otsuka 2004] Otsuka, M.; Kenmoku, H.; Ogawa, M.; Okada, K.; Mitsuhashi, W.; Sassa, T.; Kamiya, Y.; Toyomasu, T.; Yamaguchi, S. Emission of ent-kaurene, a diterpenoid hydrocarbon precursor for gibberellins, into the headspace from plants (2004), Plant Cell Physiol., 45, 1129-1138.
[Otomo 2004] Otomo, K.; Kenmoku, H.; Oikawa, H.; Konig, W.A.; Toshima, H.; Mitsuhashi, W.; Yamane, H.; Sassa, T.; Toyomasu, T. Biological functions of ent- and syn-copalyl diphosphate synthases in rice: key enzymes for the branch point of gibberellin and phytoalexin biosynthesis (2004), Plant J., 39, 886-893.
[Prisic 2004] Prisic, S.; Xu, M.; Wilderman, P.R.; Peters, R.J. Rice contains two disparate ent-copalyl diphosphate synthases with distinct metabolic functions (2004), Plant Physiol., 136, 4228-4236.
[Hayashi 2006] Hayashi, K.; Kawaide, H.; Notomi, M.; Sakigi, Y.; Matsuo, A.; Nozaki, H. Identification and functional analysis of bifunctional ent-kaurene synthase from the moss Physcomitrella patens (2006), FEBS Lett., 580, 6175-6181.
[Sawada 2008] Sawada, Y.; Katsumata, T.; Kitamura, J.; Kawaide, H.; Nakajima, M.; Asami, T.; Nakaminami, K.; Kurahashi, T.; Mitsuhashi, W.; Inoue, Y.; Toyomasu, T. Germination of photoblastic lettuce seeds is regulated via the control of endogenous physiologically active gibberellin content, rather than of gibberellin responsiveness (2008), J. Exp. Bot., 59, 3383-3393.
[Boemke 2008] Boemke, C.; Rojas, M.C.; Gong, F.; Hedden, P.; Tudzynski, B. Isolation and characterization of the gibberellin biosynthetic gene cluster in Sphaceloma manihoticola (2008), Appl. Environ. Microbiol., 74, 5325-5339.
[Hayashi 2008] Hayashi, Y.; Toyomasu, T.; Hirose, Y.; Onodera, Y.; Mitsuhashi, W.; Yamane, H.; Sassa, T.; Dairi, T. Comparison of the enzymatic properties of ent-copalyl diphosphate-synthases in the biosynthesis of phytoalexins and gibberellins in rice (2008), Biosci. Biotechnol. Biochem., 72, 523-530.
[Morrone 2009] Morrone, D.; Chambers, J.; Lowry, L.; Kim, G.; Anterola, A.; Bender, K.; Peters, R.J. Gibberellin biosynthesis in bacteria: separate ent-copalyl diphosphate and ent-kaurene synthases in Bradyrhizobium japonicum (2009), FEBS Lett., 583, 475-480.
[Toyomasu 2009] Toyomasu, T.; Kagahara, T.; Hirose, Y.; Usui, M.; Abe, S.; Okada, K.; Koga, J.; Mitsuhashi, W.; Yamane, H. Cloning and characterization of cDNAs encoding ent-copalyl diphosphate synthases in wheat: Insight into the evolution of rice phytoalexin biosynthetic genes (2009), Biosci. Biotechnol. Biochem., 73, 772-775.
[Hayashi 2010] Hayashi, K.I.; Horie, K.; Hiwatashi, Y.; Kawaide, H.; Yamaguchi, S.; Hanada, A.; Nakashima, T.; Nakajima, M.; Mander, L.N.; Yamane, H.; Hasebe, M.; Nozaki, H. Endogenous diterpenes derived from ent-kaurene, a common gibberellin precursor, regulate protonema differentiation of the moss Physcomitrella patens (2010), Plant Physiol., 153, 1085-1097.
[Anterola 2009] Anterola, A.; Shanle, E.; Mansouri, K.; Schuette, S.; Renzaglia, K. Gibberellin precursor is involved in spore germination in the moss Physcomitrella patens (2009), Planta, 229, 1003-1007.
[Kawaide 2011] Kawaide, H.; Hayashi, K.; Kawanabe, R.; Sakigi, Y.; Matsuo, A.; Natsume, M.; Nozaki, H. Identification of the single amino acid involved in quenching the ent-kauranyl cation by a water molecule in ent-kaurene synthase of Physcomitrella patens (2011), FEBS J., 278, 123-133.
[Chen 2011] Chen, F.; Tholl, D.; Bohlmann, J.; Pichersky, E. The family of terpene synthases in plants: A mid-size family of genes for specialized metabolism that is highly diversified throughout the kingdom (2011), Plant J., 66, 212-229.
[Koeksal 2014] Koeksal, M.; Potter, K.; Peters, R.J.; Christianson, D.W. 1.55 A-resolution structure of ent-copalyl diphosphate synthase and exploration of general acid function by site-directed mutagenesis (2014), Biochim. Biophys. Acta, 1840, 184-190.